Template6MB2 Predicted Metabolism Pathway (PW176539)

Organism: Homo sapiens
Category: Metabolic

Summary
Metabolites of Template6MB2 are predicted with biotransformer.

Proteins
Cytochrome P450 3A4 (CYP3A4, P08684)

Compounds and other labels in the diagram
Esmolol; Liver; Midodrine; Pentazocine; Sildenafil

References
PMID 35536252